Organism: Mammalia
Source: CORUM 5.0

Subunits:
Maml2
NOTCH4
Rbpj

Complex: MAML2-RBP-Jkappa-Notch4 complex